SMG1P6 (Homo sapiens): relations recorded in Comparative Toxicogenomics Database

SMG1P6 is affected by BKM120 [PMID 36139627]; acrylamide [PMID 32763439]; bisphenol A [PMID 33670352]; doxorubicin [PMID 29803840]; sotorasib [PMID 36139627]; trametinib [PMID 36139627].